# C1y-C2x:O2x-*:C1y+C1z-C1y+C2y; C1z-C2y:O2x-*:C1a+C1y+C1y-C1a+C1y+C2x
KEGG reaction class RC02841 (atom-type changes at the reaction centre, the different atoms and the matched atoms)

Substrate-product pairs:
  N-Demethyl-desepoxyansamitocin P-3 / N-Demethylansamitocin P-3

Reactions:
  N-Demethyl-desepoxyansamitocin P-3 <=> N-Demethylansamitocin P-3 (R09855)
